A drug

[Properties]
- Formula: C7H9N3O2S2. C7H10N2O2S
- Exact mass: 417.0599
- Mol weight: 417.53
- Component: Mafenide, Sulfathiourea

[Efficacy]
- Antibacterial

[Interactions]
- Drug interaction

[Class]
- Antibacterial
- DG01787  Sulfonamide antibacterial

The drug described above: Sulfatolamide (JAN/INN)
KEGG drug D01127

[Classification]
- Anatomical Therapeutic Chemical (ATC) classification > G GENITO URINARY SYSTEM AND SEX HORMONES > G01 GYNECOLOGICAL ANTIINFECTIVES AND ANTISEPTICS > G01A ANTIINFECTIVES AND ANTISEPTICS, EXCL. COMBINATIONS WITH CORTICOSTEROIDS > G01AE Sulfonamides > G01AE01 Sulfatolamide
- Drug groups > Antibacterial > DG01787  Sulfonamide antibacterial
- Antimicrobials > Antibacterials > Folic acid biosynthesis inhibitor > Other sulfonamide

[Comment]
- Sulfonamide
- ATC code: G01AE01

[Cross-references]
- CAS: 1161-88-2
- PubChem: 7848190
- LigandBox: D01127
- NIKKAJI: J244.827K
